MNXR189808: phosphatidylinositol-4,5-bisphosphate 4-phosphatase

Reaction: a 1,2-diacyl-sn-glycero-3-phospho-(1D-myo-inositol-4,5-bisphosphate) + H2O = a 1,2-diacyl-sn-glycero-3-phospho-(1D-myo-inositol-5-phosphate) + phosphate
Mass and charge balanced.
EC numbers: 3.1.3.78 (phosphatidylinositol-4,5-bisphosphate 4-phosphatase)

The same reaction in each source database:
- Rhea 25674: a 1,2-diacyl-sn-glycero-3-phospho-(1D-myo-inositol-4,5-bisphosphate) + H2O = a 1,2-diacyl-sn-glycero-3-phospho-(1D-myo-inositol-5-phosphate) + phosphate
